acenaphthylene
Homo sapiens, Comparative Toxicogenomics Database, MeSH C042553

Acenaphthylene results in decreased expression of mRNA:
- CXCL8 (PMID 23724284)

Acenaphthylene results in increased cleavage of protein:
- PARP1 (PMID 21132278)

Interactions in context:
- CYP1A2 protein results in increased oxidation of acenaphthylene (PMID 25642975)
- CYP1B1 protein results in increased oxidation of acenaphthylene (PMID 25642975)
- CYP2A13 protein results in increased oxidation of acenaphthylene (PMID 25642975)
- CYP2A13 protein results in increased oxidation of acenaphthylene metabolite (PMID 25642975)
- CYP2A6 protein results in increased oxidation of acenaphthylene (PMID 25642975)
- CYP2A6 protein results in increased oxidation of acenaphthylene metabolite (PMID 25642975)
- CYP2C9 protein results in increased oxidation of acenaphthylene (PMID 25642975)
- CYP3A4 protein results in increased oxidation of acenaphthylene (PMID 25642975)
